SMDT1: pathway-derived functional interactions
Reactome functional interaction network. Organism: Homo sapiens.

- SMDT1 is acted on by [catalysis, same complex, shared input] AFG3L2, MAIP1, PHB1, PHB2, SPG7.
- SMDT1 is acted on by [catalysis] PARL, PMPCA, PMPCB, STOML2, YME1L1.
- SMDT1 is functionally linked, without direction, to [same complex, shared input] MCU, MCUB, MICU1, MICU2, MICU3.